Regulon: YvbF/YvaV regulon
Species: Bacillus pumilus SAFR-032
Database: RegPrecise 3
Biological process: Osmotic stress response
Regulator family: MarR
Regulator locus tag: BPUM_3044
Regulog: YvbF/YvaV - Bacillales
Regulator type: Transcription factor
Regulation mode: repressor
Size: 5 genes in 2 operons
Method: comparative genomics reconstruction; positions are relative to the first gene's start codon

Regulated operons:
- opuCA-opuCB-opuCC-opuCD. Site: TAAACTTTTTATTTTATAAAGTTTG at -89 (score 7.4). Genes: opuCA (BPUM_3043): Osmotically activated L-carnitine/crotonobetaine/gamma-butyrobetaine/choline-O-sulphate/ectoine/choline ABC transporter, ATP-binding protein OpuCA; opuCB (BPUM_3042): Osmotically activated L-carnitine/crotonobetaine/gamma-butyrobetaine/choline-O-sulphate/ectoine/choline ABC transporter, permease protein OpuCB; opuCC (BPUM_3041): Osmotically activated L-carnitine/crotonobetaine/gamma-butyrobetaine/choline-O-sulphate/ectoine/choline ABC transporter, substrate-binding protein; opuCD (BPUM_3040): Osmotically activated L-carnitine/crotonobetaine/gamma-butyrobetaine/choline-O-sulphate/ectoine/choline ABC transporter, permease protein OpuCD.
- yvaV. Site: CAAACTTTATAAAATAAAAAGTTTA at -205 (score 7.4). Genes: yvaV (BPUM_3044): Transcriptional regulator of choline transport, MarR family.
